The LrgB/CidB Holin-like Glycolate/Glycerate Transporter (LrgB/CidB/GGT) Family (TC 2.A.122)

Transporter Classification Database family. Class 2: Electrochemical Potential-driven Transporters; subclass 2.A: Porters (uniporters, symporters, antiporters).

CidA and LrgA are a putative holin/antiholin pair in Staphylococcus aureus. LrgB is LrgA-associated (lrgA and lrgB are translationally coupled) while CidB is CidA-associated (cidA and cidB are similarly translationally coupled). Both have been reported to play a role in cell wall hydrolysis, possibly by regulating murein hydrolase export. The cidABC operon is controlled by CidR, encoded adjacent to the cidABC operon, and the lrgABC operon is controlled by LrgR, encoded upstream of the lrgABC operon. Cell lysis results in response to acetic acid accumulation in the medium (Yang et al. 2005) A longer homologue of the bacterial LrgB has been shown to be the plastidic glycolate glycerate transporter, PLGG1, of 512 aas and 12 TMSs in Arabidopsis thaliana (Pick et al. 2013). The last 5 TMSs are homologous to the 5 TMSs in several CidB and LrgB proteins of bacteria (see proteins 2.A.122.1.1 and 1.2). This plant protein may represent a fusion of the bacterial LrgA and LrgB proteins (Wang and Bayles 2013). Because of this function, it appears that at least this plant protein of 12 TMSs must be a secondary carrier.